# CCDC14
Organism: Homo sapiens
Identifier: Q49A88
Protein name: Coiled-coil domain-containing protein 14

Regulation collected from pathway and interaction resources:
Binding partners, no direction known: CEP63 [HINT, HuRI, IntAct, Lit-BM-17, SPIKE; PMID 26297806, 17043677, 24613305, 26638075, 17145710]; MAGEA11 [HPRD, SPIKE; PMID 16189514, 16713569]; MAPK14 [SPIKE; PMID 20936779]; PCM1 [HINT, IntAct; PMID 26297806, 26496610, 26638075]; UBQLN4 [HPRD, SPIKE; PMID 16713569]

Intercellular roles and location: intracellular